C1y-C1y:C1z+N1x+*+*-*+*+C1z+O1a:C1y-C1y; C1y-C1z:*-C1y:C1y+C1z+O2x-C1y+C1y+O1a; C1z-C1y:C1y+O1a+O1a+*+*-*+*+*+N1x+N1y:C1y-C1z; N1x-N1x:C1y+*-*+C1y:C8y-C8y; N1x-N1y:*-C1y:C1y+C8y-C1y+C8y; O1a-O1a:C1z+*-*+C1y:*-*; O2x-O1a:P1b-*:C1y-C1z; P1b-P1b:O2x+*-*+O2c:O1c+O1c+O2x-O1c+O1c+O2b
KEGG reaction class RC03425 (atom-type changes at the reaction centre, the different atoms and the matched atoms)

## Substrate-product pairs
- Precursor Z / (8S)-3',8-Cyclo-7,8-dihydroguanosine 5'-triphosphate

## Reactions
- (8S)-3',8-Cyclo-7,8-dihydroguanosine 5'-triphosphate + H2O <=> Precursor Z + Diphosphate (R11372)

## Pathways
- Folate biosynthesis (rn00790)
- Metabolic pathways (rn01100)
- Biosynthesis of cofactors (rn01240)

## Orthologs
- cyclic pyranopterin monophosphate synthase [EC:4.6.1.17] (K03637)
- GTP 3',8-cyclase / cyclic pyranopterin monophosphate synthase [EC:4.1.99.22 4.6.1.17] (K20967)
